PathWhiz transport with no transporter recorded (Drosophila melanogaster)

PA(16:0/22:0): Mitochondrial Outer Membrane => Mitochondrial Inner Membrane
PA(16:0/22:1(13Z)): Mitochondrial Outer Membrane => Mitochondrial Inner Membrane
PA(16:1(9Z)/16:1(9Z)): Mitochondrial Outer Membrane => Mitochondrial Inner Membrane
PA(16:1(9Z)/18:0): Mitochondrial Outer Membrane => Mitochondrial Inner Membrane
PA(16:1(9Z)/18:1(9Z)): Mitochondrial Outer Membrane => Mitochondrial Inner Membrane
PA(16:1(9Z)/18:1(11Z)): Mitochondrial Outer Membrane => Mitochondrial Inner Membrane
PA(16:1(9Z)/18:2(9Z,12Z)): Mitochondrial Outer Membrane => Mitochondrial Inner Membrane
PA(16:1(9Z)/18:3(9Z,12Z,15Z)): Mitochondrial Outer Membrane => Mitochondrial Inner Membrane
PA(16:1(9Z)/20:0): Mitochondrial Outer Membrane => Mitochondrial Inner Membrane
PA(16:1(9Z)/20:1(11Z)): Mitochondrial Outer Membrane => Mitochondrial Inner Membrane
PA(16:1(9Z)/20:4(5Z,8Z,11Z,14Z)): Mitochondrial Outer Membrane => Mitochondrial Inner Membrane
PA(16:1(9Z)/20:4(8Z,11Z,14Z,17Z)): Mitochondrial Outer Membrane => Mitochondrial Inner Membrane
PA(16:1(9Z)/22:0): Mitochondrial Outer Membrane => Mitochondrial Inner Membrane
PA(16:1(9Z)/22:1(13Z)): Mitochondrial Outer Membrane => Mitochondrial Inner Membrane
PA(18:0/18:0): Mitochondrial Outer Membrane => Mitochondrial Inner Membrane
PA(18:0/18:1(9Z)): Mitochondrial Outer Membrane => Mitochondrial Inner Membrane
PA(18:0/18:1(11Z)): Mitochondrial Outer Membrane => Mitochondrial Inner Membrane
PA(18:0/18:2(9Z,12Z)): Mitochondrial Outer Membrane => Mitochondrial Inner Membrane
PA(18:0/18:3(9Z,12Z,15Z)): Mitochondrial Outer Membrane => Mitochondrial Inner Membrane
PA(18:0/20:0): Mitochondrial Outer Membrane => Mitochondrial Inner Membrane
PA(18:0/20:1(11Z)): Mitochondrial Outer Membrane => Mitochondrial Inner Membrane
PA(18:0/20:4(5Z,8Z,11Z,14Z)): Mitochondrial Outer Membrane => Mitochondrial Inner Membrane
PA(18:0/20:4(8Z,11Z,14Z,17Z)): Mitochondrial Outer Membrane => Mitochondrial Inner Membrane
PA(18:0/22:0): Mitochondrial Outer Membrane => Mitochondrial Inner Membrane
PA(18:0/22:1(13Z)): Mitochondrial Outer Membrane => Mitochondrial Inner Membrane
PA(18:1(9Z)/18:1(9Z)): Mitochondrial Outer Membrane => Mitochondrial Inner Membrane
PA(18:1(9Z)/18:1(11Z)): Mitochondrial Outer Membrane => Mitochondrial Inner Membrane
PA(18:1(9Z)/18:2(9Z,12Z)): Mitochondrial Outer Membrane => Mitochondrial Inner Membrane
PA(18:1(9Z)/18:3(9Z,12Z,15Z)): Mitochondrial Outer Membrane => Mitochondrial Inner Membrane
PA(18:1(9Z)/20:0): Mitochondrial Outer Membrane => Mitochondrial Inner Membrane
PA(18:1(9Z)/20:1(11Z)): Mitochondrial Outer Membrane => Mitochondrial Inner Membrane
PA(18:1(9Z)/20:4(5Z,8Z,11Z,14Z)): Mitochondrial Outer Membrane => Mitochondrial Inner Membrane
PA(18:1(9Z)/20:4(8Z,11Z,14Z,17Z)): Mitochondrial Outer Membrane => Mitochondrial Inner Membrane
PA(18:1(9Z)/22:0): Mitochondrial Outer Membrane => Mitochondrial Inner Membrane
PA(18:1(9Z)/22:1(13Z)): Mitochondrial Outer Membrane => Mitochondrial Inner Membrane
PA(18:1(11Z)/18:1(11Z)): Mitochondrial Outer Membrane => Mitochondrial Inner Membrane
PA(18:1(11Z)/18:2(9Z,12Z)): Mitochondrial Outer Membrane => Mitochondrial Inner Membrane
PA(18:1(11Z)/18:3(9Z,12Z,15Z)): Mitochondrial Outer Membrane => Mitochondrial Inner Membrane
PA(18:1(11Z)/20:0): Mitochondrial Outer Membrane => Mitochondrial Inner Membrane
PA(18:1(11Z)/20:1(11Z)): Mitochondrial Outer Membrane => Mitochondrial Inner Membrane
PA(18:1(11Z)/20:4(5Z,8Z,11Z,14Z)): Mitochondrial Outer Membrane => Mitochondrial Inner Membrane
PA(18:1(11Z)/20:4(8Z,11Z,14Z,17Z)): Mitochondrial Outer Membrane => Mitochondrial Inner Membrane
PA(18:1(11Z)/22:0): Mitochondrial Outer Membrane => Mitochondrial Inner Membrane
PA(18:1(11Z)/22:1(13Z)): Mitochondrial Outer Membrane => Mitochondrial Inner Membrane
PA(18:2(9Z,12Z)/18:2(9Z,12Z)): Mitochondrial Outer Membrane => Mitochondrial Inner Membrane
PA(18:2(9Z,12Z)/18:3(9Z,12Z,15Z)): Mitochondrial Outer Membrane => Mitochondrial Inner Membrane
PA(18:2(9Z,12Z)/20:0): Mitochondrial Outer Membrane => Mitochondrial Inner Membrane
PA(18:2(9Z,12Z)/20:1(11Z)): Mitochondrial Outer Membrane => Mitochondrial Inner Membrane
PA(18:2(9Z,12Z)/20:4(5Z,8Z,11Z,14Z)): Mitochondrial Outer Membrane => Mitochondrial Inner Membrane
PA(18:2(9Z,12Z)/20:4(8Z,11Z,14Z,17Z)): Mitochondrial Outer Membrane => Mitochondrial Inner Membrane
PA(18:2(9Z,12Z)/22:0): Mitochondrial Outer Membrane => Mitochondrial Inner Membrane
PA(18:2(9Z,12Z)/22:1(13Z)): Mitochondrial Outer Membrane => Mitochondrial Inner Membrane
PA(18:3(9Z,12Z,15Z)/18:3(9Z,12Z,15Z)): Mitochondrial Outer Membrane => Mitochondrial Inner Membrane
PA(18:3(9Z,12Z,15Z)/20:0): Mitochondrial Outer Membrane => Mitochondrial Inner Membrane
PA(18:3(9Z,12Z,15Z)/20:1(11Z)): Mitochondrial Outer Membrane => Mitochondrial Inner Membrane
PA(18:3(9Z,12Z,15Z)/20:4(5Z,8Z,11Z,14Z)): Mitochondrial Outer Membrane => Mitochondrial Inner Membrane
PA(18:3(9Z,12Z,15Z)/20:4(8Z,11Z,14Z,17Z)): Mitochondrial Outer Membrane => Mitochondrial Inner Membrane
PA(18:3(9Z,12Z,15Z)/22:0): Mitochondrial Outer Membrane => Mitochondrial Inner Membrane
PA(18:3(9Z,12Z,15Z)/22:1(13Z)): Mitochondrial Outer Membrane => Mitochondrial Inner Membrane
PA(20:0/20:0): Mitochondrial Outer Membrane => Mitochondrial Inner Membrane
PA(20:0/20:1(11Z)): Mitochondrial Outer Membrane => Mitochondrial Inner Membrane
PA(20:0/20:4(5Z,8Z,11Z,14Z)): Mitochondrial Outer Membrane => Mitochondrial Inner Membrane
PA(20:0/20:4(8Z,11Z,14Z,17Z)): Mitochondrial Outer Membrane => Mitochondrial Inner Membrane
PA(20:0/22:0): Mitochondrial Outer Membrane => Mitochondrial Inner Membrane
PA(20:0/22:1(13Z)): Mitochondrial Outer Membrane => Mitochondrial Inner Membrane
PA(20:1(11Z)/20:1(11Z)): Mitochondrial Outer Membrane => Mitochondrial Inner Membrane
PA(20:1(11Z)/20:4(5Z,8Z,11Z,14Z)): Mitochondrial Outer Membrane => Mitochondrial Inner Membrane
PA(20:1(11Z)/20:4(8Z,11Z,14Z,17Z)): Mitochondrial Outer Membrane => Mitochondrial Inner Membrane
PA(20:1(11Z)/22:0): Mitochondrial Outer Membrane => Mitochondrial Inner Membrane
PA(20:1(11Z)/22:1(13Z)): Mitochondrial Outer Membrane => Mitochondrial Inner Membrane
PA(20:4(5Z,8Z,11Z,14Z)/20:4(5Z,8Z,11Z,14Z)): Mitochondrial Outer Membrane => Mitochondrial Inner Membrane
PA(20:4(5Z,8Z,11Z,14Z)/20:4(8Z,11Z,14Z,17Z)): Mitochondrial Outer Membrane => Mitochondrial Inner Membrane
PA(20:4(5Z,8Z,11Z,14Z)/22:0): Mitochondrial Outer Membrane => Mitochondrial Inner Membrane
PA(20:4(5Z,8Z,11Z,14Z)/22:1(13Z)): Mitochondrial Outer Membrane => Mitochondrial Inner Membrane
PA(20:4(8Z,11Z,14Z,17Z)/20:4(8Z,11Z,14Z,17Z)): Mitochondrial Outer Membrane => Mitochondrial Inner Membrane
PA(20:4(8Z,11Z,14Z,17Z)/22:0): Mitochondrial Outer Membrane => Mitochondrial Inner Membrane
PA(20:4(8Z,11Z,14Z,17Z)/22:1(13Z)): Mitochondrial Outer Membrane => Mitochondrial Inner Membrane
PA(22:0/22:0): Mitochondrial Outer Membrane => Mitochondrial Inner Membrane
PA(22:0/22:1(13Z)): Mitochondrial Outer Membrane => Mitochondrial Inner Membrane
PA(22:1(13Z)/22:1(13Z)): Mitochondrial Outer Membrane => Mitochondrial Inner Membrane
3 Calcium: Extracellular Space => Cytoplasm
Nuclear factor NF-kappa-B p105 subunit: Cytoplasm => Nucleus
Phosphatidylcholine: Endoplasmic Reticulum Membrane <=> Mitochondrial Outer Membrane (Diffusion)
an L-1-Phosphatidylethanolamine: Endoplasmic Reticulum Membrane => Mitochondrial Outer Membrane
an L-1-Phosphatidylethanolamine: Mitochondrial Inner Membrane <= Mitochondrial Outer Membrane